MNXR174376: endo-(1->2)-beta-D-glucanase

Reaction: 1-2-Beta-D-Glucans (MNXM338657) + H2O (WATER) = Oligosaccharides (MNXM727758)
Not balanced or not checked.
Compounds:
- 1-2-Beta-D-Glucans (MNXM338657; seedM:cpd21747), C42H70O36*2, charge 0, SMILES [*]O[C@@H]1O[C@H](CO)[C@@H](O)[C@H](O)[C@H]1O[C@@H]1O[C@H](CO)[C@@H](O)[C@H](O)[C@H]1O[C@@H]1O[C@H](CO)[C@@H](O)[C@H](O)[C@H]1O[C@@H]1O[C@H](CO)[C@@H](O)[C@H](O)[C@H]1O[C@@H]1O[C@H](CO)[C@@H](O)[C@H](O)[C@H]1O[C@@H]1O[C@H](CO)[C@@H](O)[C@H](O)[C@H]1O[C@@H]1O[C@H](CO)[C@@H](O)[C@H](O)[C@H]1O[*]
- H2O (WATER; mnx:WATER), H2O, charge 0, SMILES [H]O[H]
- Oligosaccharides (MNXM727758; seedM:cpd27724)
EC numbers: 3.2.1.71 (glucan endo-1,2-beta-glucosidase)

The same reaction in each source database:
- ModelSEED rxn17986 (endo-(1->2)-beta-D-glucanase; 1,2-beta-D-glucan glucanohydrolase; 2-beta-D-glucan glucanohydrolase; 3.2.1.71-RXN.c; beta-D-1,2-glucanase; endo-1,2-beta-glucanase; glucan endo-1,2-beta-glucosidase): H2O + 1-2-Beta-D-Glucans = Oligosaccharides
